Organism: Rhizobium leguminosarum bv. trifolii (strain WSM2304)

Sub-pathway: chorismate from D-erythrose 4-phosphate and phosphoenolpyruvate
Step 2 of 7: 3-dehydroquinate synthase, gene aroB (Rleg2_3595), UniProt B5ZSI4, EC 4.2.3.4
  7-phospho-2-dehydro-3-deoxy-D-arabino-heptonate = 3-dehydroquinate + phosphate [RHEA:21968]
  Cofactors: Co(2+), Zn(2+), NAD(+)
  Location: Cytoplasm
  Evidence for the pathway: by sequence model
Step 5 of 7: Shikimate kinase, gene aroK (Rleg2_3596), UniProt B5ZSI5, EC 2.7.1.71
  shikimate + ATP = 3-phosphoshikimate + ADP + H(+) [RHEA:13121]
  Cofactors: Mg(2+)
  Location: Cytoplasm
  Evidence for the pathway: by sequence model
Step 6 of 7: 3-phosphoshikimate 1-carboxyvinyltransferase, gene aroA (Rleg2_0533), UniProt B5ZS37, EC 2.5.1.19
  3-phosphoshikimate + phosphoenolpyruvate => 5-O-(1-carboxyvinyl)-3-phosphoshikimate + phosphate [RHEA:21256]
  Location: Cytoplasm
  Function: Catalyzes the transfer of the enolpyruvyl moiety of phosphoenolpyruvate (PEP) to the 5-hydroxyl of shikimate-3-phosphate (S3P) to produce enolpyruvyl shikimate-3-phosphate and inorganic phosphate.
  Evidence for the pathway: by sequence model
Step 7 of 7: Chorismate synthase, gene aroC (Rleg2_0586), UniProt B5ZST4, EC 4.2.3.5
  5-O-(1-carboxyvinyl)-3-phosphoshikimate = chorismate + phosphate [RHEA:21020]
  Cofactors: FMNH2
  Evidence for the pathway: by sequence model

Pathway: chorismate biosynthesis (metabolic intermediate biosynthesis) in Rhizobium leguminosarum bv. trifolii (strain WSM2304).
